Cholesterol (cpd00160) in ModelSEED biochemistry

formula C27H46O, charge 0, mass 386.0; SMILES CC(C)CCC[C@@H](C)[C@H]1CC[C@H]2[C@@H]3CC=C4C[C@@H](O)CC[C@]4(C)[C@H]3CC[C@]12C; InChIKey HVYWMOMLDIMFJA-DPAQBDIFSA-N

Synonyms: (3beta,14beta,17alpha)-cholest-5-en-3-ol; 5-cholestene-3beta-ol; Cholest-5-en-3beta-ol; Cholesterin; cholest-5-en-3beta-ol

KEGG C00187; MetaCyc CHOLESTEROL; ChEBI 16113; BiGG chsterol

Formed in:
- NADPH + H+ + Desmosterol => NADP + Cholesterol (rxn01063, EC 1.3.1.72)
- H2O + Cholesteryl-beta-D-glucoside => D-Glucose + Cholesterol (rxn01065, EC 3.2.1.104)
- H2O + Cholesterol ester <=> Carboxylic acid + Cholesterol (rxn01066, EC 3.1.1.13)
- H2O + Cholesterol sulfate => Sulfate + H+ + Cholesterol (rxn14180, EC 3.1.6.2)
- H2O + Cholesteryl-beta-D-glucoside <=> Cholesterol + beta-D-Glucose (rxn15207, EC 3.2.1.104)
- H2O + Cholesteryl-beta-D-glucoside <=> Cholesterol + alpha-D-Glucose (rxn15208, EC 3.2.1.104)
- Cholesterol [inside] <=> Cholesterol [outside] (rxn39202)
- H2O + Cholesterol ester <=> Cholesterol + Fatty acid (rxn39298)
- H2O + Cholesteryl oleate => H+ + Cholesterol + Oleate (rxn50250)
- H2O [inside] + ATP [inside] + Cholesterol [inside] => ADP [inside] + Phosphate [inside] + H+ [inside] + Cholesterol [outside] (rxn50932)
- NADP + cholestanol <=> NADPH + H+ + Cholesterol (rxn58287)
Consumed in:
- NAD + Cholesterol <=> NADH + H+ + Provitamin D3 (rxn01058, EC 1.3.1.21)
- NADPH + O2 + H+ + Cholesterol <=> H2O + NADP + Cholesterol-5alpha,6beta-epoxide (rxn01059, EC 1.14.13.-)
- NADPH + O2 + H+ + Cholesterol => H2O + NADP + Cholesterol-5beta,6beta-epoxide (rxn01060, EC 1.14.13.-)
- NADPH + O2 + H+ + Cholesterol => H2O + NADP + 20alpha-Hydroxycholesterol (rxn01061, EC 1.14.15.6)
- NADP + Cholesterol <=> NADPH + H+ + Provitamin D3 (rxn01062, EC 1.3.1.21)
- O2 + Cholesterol => H2O2 + Cholestenone (rxn01064, EC 1.1.3.6)
- NADPH + O2 + H+ + Cholesterol => H2O + NADP + 7alpha-Hydroxycholesterol (rxn01067, EC 1.14.13.17)
- NADPH + O2 + H+ + Cholesterol => H2O + NADP + 22beta-Hydroxycholesterol (rxn01965, EC 1.14.13.-, 1.14.15.6)
- NADPH + O2 + H+ + Cholesterol => H2O + NADP + Cerebrosterol (rxn04986, EC 1.14.13.98)
- Cholesterol + Acyl-CoA <=> CoA + Cholesterol ester (rxn06002, EC 2.3.1.26)
- Cholesterol + 1,2-Diacyl-sn-glycerol <=> Glyceride + Cholesterol ester (rxn06221, EC 2.3.1.73)
- O2 + Cholesterol + Reduced adrenodoxin <=> H2O + Pregnenolone + Isohexanal + Oxidized adrenodoxin (rxn06228, EC 1.14.15.6)
- O2 + Cholesterol + AH2 <=> H2O + 25-Hydroxycholesterol + A (rxn07205, EC 1.14.99.38)
- Cholesterol => 2 H+ + Provitamin D3 (rxn11517)
- NADPH + O2 + H+ + Cholesterol => H2O + NADP + Cholesterol-5alpha,6alpha-epoxide (rxn11556, EC 1.14.13.-)
- O2 + H+ + Cholesterol + 2 Reduced adrenodoxin <=> H2O + 20alpha-Hydroxycholesterol + 2 Oxidized adrenodoxin (rxn11557, EC 1.14.15.6)
- O2 + H+ + Cholesterol + 2 Reduced adrenodoxin <=> H2O + 22beta-Hydroxycholesterol + 2 Oxidized adrenodoxin (rxn11562, EC 1.14.15.6)
- 3 O2 + 6 H+ + Cholesterol + 6 Reduced adrenodoxin <=> 4 H2O + Pregnenolone + Isohexanal + 6 Oxidized adrenodoxin (rxn11563, EC 1.14.15.6)
- Cholesterol => 26-Hydroxycholesterol (rxn12148)
- 3-phosphoadenylylsulfate + Cholesterol <=> Adenosine 3-5-bisphosphate + H+ + Cholesterol sulfate (rxn14026, EC 2.8.2.14, 2.8.2.2)
- NADPH + O2 + H+ + Cholesterol => H2O + NADP + 26-Hydroxycholesterol (rxn14072, EC 1.14.13.15)
- NAD + Cholesterol <=> NADH + H+ + Cholestenone (rxn16758, EC 1.1.1.145, 5.3.3.1)
- O2 + Cholesterol + Reduced-adrenal-ferredoxins <=> H2O + Pregnenolone + Isohexanal + Oxidized-adrenal-ferredoxins (rxn17115, EC 1.14.15.6)
- O2 + Cholesterol + Donor-H2 <=> H2O + 25-Hydroxycholesterol + Acceptor (rxn17144, EC 1.14.99.38)
- Cholesterol + UDP-GLUCOSE <=> UDP + H+ + Cholesteryl-beta-D-glucoside (rxn22416, EC 2.4.1.173)
- NAD + Cholesterol <=> NADH + H+ + cholest-5-en-3-one (rxn23108, EC 1.1.1.145)
- NADH + O2 + H+ + Cholesterol => H2O + NAD + 26-Hydroxycholesterol (rxn23117, EC 1.14.13.-)
- O2 + Cholesterol => H2O2 + cholest-5-en-3-one (rxn23174, EC 1.1.3.6)
- Cholesterol + ACYL-COA <=> CoA + Cholesterol-esters (rxn27222, EC 2.3.1.26)
- NADPH + O2 + Cholesterol => NADP + 22beta-Hydroxycholesterol (rxn30931)
- UDP-glucose + Cholesterol <=> UDP + H+ + Cholesteryl-beta-D-glucoside (rxn37109, EC 2.4.1.173)
- Cholesterol + 1,2-Diacyl-sn-glycerol <=> Glyceride + Cholesterol ester (rxn39356)
- O2 + Cholesterol + Reduced flavin <=> H2O + H+ + Cerebrosterol + Flavin (rxn41092, EC 1.14.14.25)
- 3 O2 + 5 H+ + Cholesterol + 6 Reduced-ferredoxins <=> 4 H2O + 6 Oxidized-ferredoxins + (25S)-26-carboxycholesterol (rxn42236, EC 1.14.15.29)
- 3 O2 + 5 H+ + Cholesterol + 6 Reduced-ferredoxins <=> 4 H2O + 6 Oxidized-ferredoxins + (25R)-26-carboxycholesterol (rxn43366)
- O2 + 2 H+ + Cholesterol + 2 Reduced-ferredoxins <=> H2O + 26-Hydroxycholesterol + 2 Oxidized-ferredoxins (rxn43443)
- H2O + Cholesterol + Acceptor <=> 25-Hydroxycholesterol + Donor-H2 (rxn44336, EC 1.17.99.M1)
- O2 + 2 H+ + Cholesterol + 2 Reduced-ferredoxins <=> H2O + 2 Oxidized-ferredoxins + (25S)-26-hydroxycholesterol (rxn44364)
- O2 + H+ + Cholesterol + NADH-P-OR-NOP <=> 2 H2O + Provitamin D3 + NAD-P-OR-NOP (rxn46082, EC 1.14.19.21)
- 3 O2 + 6 H+ + Cholesterol + 6 Reduced-adrenal-ferredoxins <=> 4 H2O + Pregnenolone + Isohexanal + 6 Oxidized-adrenal-ferredoxins (rxn46439, EC 1.14.15.6)
- O2 + 2 H+ + Cholesterol + 2 Reduced-adrenal-ferredoxins <=> H2O + 22beta-Hydroxycholesterol + 2 Oxidized-adrenal-ferredoxins (rxn47997)
- O2 + Cholesterol + Reduced flavin <=> H2O + H+ + 7alpha-Hydroxycholesterol + Flavin (rxn48116)
- UDP-glucose + Cholesterol <=> UDP + H+ + (3beta)-cholest-5-en-3-yl-alpha-D-glucopyranoside (rxn48397)
- Cholesterol + an acyl-CoA <=> CoA + Cholesterol ester (rxn49161)
- O2 + 2 H+ + Cholesterol + Donor-H2 <=> H2O + 25-Hydroxycholesterol + Sulfur-Acceptors (rxn49388)
- O2 + Cholesterol + reduced [NADPH--hemoprotein reductase] <=> H2O + H+ + 7alpha-Hydroxycholesterol + oxidized [NADPH--hemoprotein reductase] (rxn49434)
- O2 + Cholesterol + reduced [NADPH--hemoprotein reductase] <=> H2O + H+ + Cerebrosterol + oxidized [NADPH--hemoprotein reductase] (rxn49500)
- Cholesterol + a 1,2-diacyl-sn-glycero-3-phosphocholine <=> Cholesterol ester + a 1-acyl-sn-glycero-3-phosphocholine (rxn50264)
- Cholesterol + Oleoyl-CoA <=> CoA + Cholesteryl oleate (rxn51390)
- Palmitoyl-CoA + Cholesterol <=> CoA + Cholesteryl palmitate (rxn51605)
- Cholesterol + Linoleoyl-CoA <=> CoA + Cholesteryl linoleate (rxn51606)
- Cholesterol + strcoa <=> CoA + cholesteryl octadecanoate (rxn51609)
- Cholesterol + Arachidonyl-CoA <=> CoA + cholesteryl (5Z,8Z,11Z,14Z)-eicosatetraenoate (rxn51610)
- NADPH + O2 + H+ + Cholesterol => 2 H2O + NADP + Provitamin D3 (rxn52006)
- O2 + Cholesterol + reduced [NADPH--hemoprotein reductase] <=> H2O + H+ + 4beta-hydroxycholesterol + oxidized [NADPH--hemoprotein reductase] (rxn52219)
- NADPH + O2 + H+ + Cholesterol => H2O + NADP + 25-Hydroxycholesterol (rxn52220)
- O2 + Cholesterol + reduced [NADPH--hemoprotein reductase] <=> H2O + H+ + 22beta-Hydroxycholesterol + oxidized [NADPH--hemoprotein reductase] (rxn52222)
- O2 + Cholesterol + reduced [NADPH--hemoprotein reductase] <=> H2O + H+ + (24R)-24-hydroxycholesterol + oxidized [NADPH--hemoprotein reductase] (rxn52223)
- O2 + 2 H+ + Cholesterol + 2 Reduced adrenodoxin <=> H2O + 26-Hydroxycholesterol + 2 Oxidized adrenodoxin (rxn52275)
- Cholesterol + (5Z,8Z,11Z,14Z,17Z)-Icosapentaenoyl-CoA <=> CoA + (5Z,8Z,11Z,14Z,17Z-eicosapentaenoyl)-cholesterol (rxn52321)
- Cholesterol + alpha-Linolenoyl-CoA <=> CoA + 18:3 cholesteryl ester (rxn52323)
- O2 + Cholesterol + reduced [NADPH--hemoprotein reductase] <=> H2O + H+ + 25-Hydroxycholesterol + oxidized [NADPH--hemoprotein reductase] (rxn52921)
- O2 + Cholesterol + reduced [NADPH--hemoprotein reductase] <=> H2O + H+ + 26-Hydroxycholesterol + oxidized [NADPH--hemoprotein reductase] (rxn52923)
- NADH + O2 + H+ + Cholesterol => 2 H2O + NAD + Provitamin D3 (rxn53189)
- Cholesterol + 1-hexadecanoyl-2-(5Z,8Z,11Z,14Z-eicosatetraenoyl)-sn-glycero-3-phosphocholine <=> 1-Palmitoylglycerophosphocholine + cholesteryl (5Z,8Z,11Z,14Z)-eicosatetraenoate (rxn53501)
- Cholesterol + CPD-17523 <=> Cholesterol ester + 1-Palmitoylglycerophosphocholine (rxn53502)
- Cholesterol + 1-Hexadecanoyl-2-(9Z-octadecenoyl)-sn-glycero-3-phosphocholine <=> 1-Palmitoylglycerophosphocholine + Cholesteryl oleate (rxn53503)
- Cholesterol + 1-hexadecanoyl-2-(5Z,8Z,11Z-eicosatrienoyl)-sn-glycero-3-phosphocholine <=> 1-Palmitoylglycerophosphocholine + cholesteryl (5Z,8Z,11Z)-eicosatrienoate (rxn53504)
- Cholesterol + 1-hexadecanoyl-2-(8Z,11Z,14Z-eicosatrienoyl)-sn-glycero-3-phosphocholine <=> 1-Palmitoylglycerophosphocholine + cholesteryl (8Z,11Z,14Z)-eicosatrienoate (rxn53505)
- Cholesterol + 1-hexadecanoyl-2-(5Z,8Z,11Z,14Z,17Z-eicosapentaenoyl)-sn-glycero-3-phosphocholine <=> 1-Palmitoylglycerophosphocholine + (5Z,8Z,11Z,14Z,17Z-eicosapentaenoyl)-cholesterol (rxn53506)
- Cholesterol + 1-16:0-2-18:2-phosphatidylcholine <=> 1-Palmitoylglycerophosphocholine + Cholesteryl linoleate (rxn53507)
- Cholesterol + 1-hexadecanoyl-2-(6Z,9Z,12Z-octadecatrienoyl)-sn-glycero-3-phosphocholine <=> 1-Palmitoylglycerophosphocholine + (6Z,9Z,12Z-octadecatrienoyl)-cholesterol (rxn53508)
- Cholesterol + 1-hexadecanoyl-2-(11Z,14Z,17Z-eicosatrienoyl)-sn-glycero-3-phosphocholine <=> 1-Palmitoylglycerophosphocholine + (11Z,14Z,17Z-eicosatrienoyl)-cholesterol (rxn53517)
- Cholesterol + 1-16:0-2-18:3-phosphatidylcholine <=> 1-Palmitoylglycerophosphocholine + 18:3 cholesteryl ester (rxn53518)
- Cholesterol + Glucocerebroside <=> Cholesteryl-beta-D-glucoside + an N-acylsphing-4-enine (rxn54439)
- Cholesterol + beta-D-glucosyl-(1<->1')-N-hexadecanoylsphing-4-enine <=> Cholesteryl-beta-D-glucoside + sphing-4-enine-16-ceramide (rxn54445)
- Cholesterol + beta-D-glucosyl-N-(9Z-octadecenoyl)-sphing-4E-enine <=> Cholesteryl-beta-D-glucoside + N-(9Z-octadecenoyl)-sphing-4-enine (rxn54446)
- H+ + Cholesterol + glycyl-L-cysteinyl-[protein] <=> N-terminal L-cysteinyl-[protein] + [protein]-C-terminal glycyl cholesterol ester (rxn54673)
- Cholesterol + 16:1-delta9-CoA <=> CoA + cholesteryl (9Z)-hexadecenoate (rxn55657)
- Cholesterol + (Z)-11-octadecenoic acyl-CoA <=> CoA + cholesteryl (11Z)-octadecenoate (rxn55658)
- Cholesterol + (7Z)-octadecenoyl-CoA <=> CoA + cholesteryl (7Z)-octadecenoate (rxn55659)
- Cholesterol + Cerebroside <=> cholesteryl 3-beta-D-galactoside + an N-acylsphing-4-enine (rxn56883)
- Cholesterol + a beta-D-xylosyl-(1<->1')-N-acylsphing-4-enine <=> cholesteryl 3-beta-D-xyloside + an N-acylsphing-4-enine (rxn56884)
- Cholesterol + beta-D-xylosyl-(1<->1')-N-(9Z-octadecenoyl)-sphing-4-enine <=> cholesteryl 3-beta-D-xyloside + N-(9Z-octadecenoyl)-sphing-4-enine (rxn56887)
- Cholesterol + 1-(beta-D-galactosyl)-N-dodecanoylsphing-4-enine <=> cholesteryl 3-beta-D-galactoside + N-dodecanoylsphing-4-enine (rxn56888)
- Cholesterol + beta-D-glucosyl-N-octanoylsphing-4E-enine <=> Cholesteryl-beta-D-glucoside + N-octanoylsphing-4-enine (rxn56893)
- Cholesterol + beta-D-glucosyl-N-dodecanoylsphing-4-enine <=> Cholesteryl-beta-D-glucoside + N-dodecanoylsphing-4-enine (rxn56894)
- Cholesterol + beta-D-glucosyl-(1<->1)-N-octadecanoylsphing-4-enine <=> Cholesteryl-beta-D-glucoside + N-octadecanoylsphing-4-enine (rxn56895)
- Cholesterol + beta-D-glucosyl-(1<->1')-N-(15Z-tetracosenoyl)-sphing-4-enine <=> Cholesteryl-beta-D-glucoside + N-(15Z-tetracosenoyl)-sphing-4-enine (rxn56896)
- Propionyl-CoA + Cholesterol <=> CoA + cholesteryl propanoate (rxn57140)
- Cholesterol + gamma-Linolenoyl-CoA <=> CoA + (6Z,9Z,12Z-octadecatrienoyl)-cholesterol (rxn57708)
- Cholesterol + (4Z,7Z,10Z,13Z,16Z,19Z)-Docosahexaenoyl-CoA <=> CoA + cholesteryl docosahexaenoate (rxn58223)
- O2 + Cholesterol + Reduced flavin <=> H2O + H+ + 22beta-Hydroxycholesterol + Flavin (rxn58569)
- Cholesterol + Pentanoyl-CoA <=> CoA + cholesteryl pentanoate (rxn58986)
- Cholesterol => (3beta,25R)-spirost-5-en-3-ol (rxn59427)
- Cholesterol + (13Z,16Z)-Docosadi-13,16-enoyl-CoA <=> CoA + cholest-5-en-3beta-yl (13Z,16Z-docosadienoate) (rxn59469)
- Cholesterol + Decanoyl-CoA <=> CoA + cholesteryl decanoate (rxn59634)
- Cholesterol + Hexanoyl-CoA <=> CoA + cholesteryl hexanoate (rxn59788)
- Cholesterol + cis-octadec-9-enoyl-coa <=> CoA + Cholesteryl oleate (rxn59936)
- O2 + Cholesterol + Reduced flavin <=> H2O + H+ + 25-Hydroxycholesterol + Flavin (rxn60036)
- Cholesterol + Long-Chain-Acyl-CoAs <=> CoA + a long-chain acyl-cholesterol ester (rxn60276)
- Butyryl-CoA + Cholesterol <=> CoA + cholesteryl butanoate (rxn60400)
- Cholesterol + (13Z)-docos-13-enoyl-CoA <=> CoA + cholesteryl erucate (rxn60551)
- Cholesterol + Nervonoyl-CoA <=> CoA + cholesteryl nervonate (rxn60709)